Organism: Bdellovibrio bacteriovorus (strain ATCC 15356 / DSM 50701 / NCIMB 9529 / HD100)

Sub-pathway: 1,4-dihydroxy-2-naphthoate from chorismate
Step 2 of 7: 2-succinyl-5-enolpyruvyl-6-hydroxy-3-cyclohexene-1-carboxylate synthase, gene menD (Bd3484), UniProt Q6MHQ6, EC 2.2.1.9
  isochorismate + 2-oxoglutarate + H(+) = 5-enolpyruvoyl-6-hydroxy-2-succinyl-cyclohex-3-ene-1-carboxylate + CO2 [RHEA:25593]
  Cofactors: Mg(2+), Mn(2+), thiamine diphosphate
  Function: Catalyzes the thiamine diphosphate-dependent decarboxylation of 2-oxoglutarate and the subsequent addition of the resulting succinic semialdehyde-thiamine pyrophosphate anion to isochorismate to yield 2-succinyl-5-enolpyruvyl-6-hydroxy-3-cyclohexene-1-carboxylate (SEPHCHC).
  Evidence for the pathway: by sequence model
Step 4 of 7: o-succinylbenzoate synthase, gene menC (Bd0547), UniProt Q6MQC7, EC 4.2.1.113
  (1R,6R)-6-hydroxy-2-succinyl-cyclohexa-2,4-diene-1-carboxylate = 2-succinylbenzoate + H2O [RHEA:10196] PMID:24872444
  Cofactors: a divalent metal cation
  Function: Converts 2-succinyl-6-hydroxy-2,4-cyclohexadiene-1-carboxylate (SHCHC) to 2-succinylbenzoate (OSB) (PubMed:24872444). Does not show N-succinylamino acid racemase (NSAR) activity with N-succinyl-L-phenylglycine as substrate (PubMed:24872444).
  Evidence for the pathway: by similarity

Pathway: 1,4-dihydroxy-2-naphthoate biosynthesis (quinol/quinone metabolism) in Bdellovibrio bacteriovorus (strain ATCC 15356 / DSM 50701 / NCIMB 9529 / HD100).
